Molecular mechanisms involved in the suppression of ER stress-induced apoptosis by 3′-deoxyadenosine
Aberrant, differential and bidirectional regulation of the unfolded protein response towards cell survival by 3′-deoxyadenosine. M Kitamura, et al. Cell Death Differ. 2011 Dec;18(12):1876-1888. PMC3214911, Figure 8

Molecular mechanisms involved in the suppression of ER stress-induced apoptosis by 3′-deoxyadenosine. (a) 3DA suppresses the IRE–JNK pro-apoptotic UPR at the proximal site. On the other hand, 3DA triggers phosphorylation of eIF2α and enhances ER stress-induced activation of eIF2α, resulting in translational suppression and consequent attenuation of ER stress. 3DA also suppresses induction of ATF4 and GADD34, leading to sustained activation of eIF2α. Although 3DA causes sustained phosphorylation of eIF2α, it does not induce and rather suppresses induction of the ATF4–CHOP pro-apoptotic pathway. 3DA may attenuate ER stress via transcriptional suppression that targets particular mRNAs. (b) 3DA is transported into the cells through adenosine transporters and causes early phosphorylation of eIF2α. 3DA suppresses expression of ATF4 and downstream GADD34 and CHOP by its intracellular action (major action) and extracellular action via the adenosine A3 receptor (minor action). These effects allow for sustained phosphorylation of eIF2α and blunted expression of pro-apoptotic genes, leading to attenuation of apoptosis
